2-(S-Glutathionyl)acetyl chloride (cpd10562) in ModelSEED biochemistry

formula C12H17ClN3O7S, charge -1, mass 382.0; SMILES [NH3+][C@@H](CCC(=O)N[C@@H](CSCC(=O)Cl)C(=O)NCC(=O)[O-])C(=O)[O-]; InChIKey QUWRSBQWJGCKIV-BQBZGAKWSA-M

KEGG C14865

Formed in:
- GSH + 2,2-Dichlorooxirane <=> H+ + Cl- + 2-(S-Glutathionyl)acetyl chloride (rxn04895, EC 2.5.1.18)
Consumed in:
- GSH + 2-(S-Glutathionyl)acetyl chloride => 2-(S-Glutathionyl)acetyl glutathione (rxn04897, EC 2.5.1.18)
- H2O + 2-(S-Glutathionyl)acetyl chloride => 2 H+ + Cl- + 2-S-Glutathionyl acetate (rxn04900)
- GSH + 2-(S-Glutathionyl)acetyl chloride => H+ + Cl- + 2-(S-Glutathionyl)acetyl glutathione (rxn07181, EC 2.5.1.18)
- H2O + 2-(S-Glutathionyl)acetyl chloride => 2-S-Glutathionyl acetate (rxn07183)